RHEA:56048: isoflavone 7-O-glucosyltransferase

Enzyme classification: EC 2.4.1.170, isoflavone 7-O-glucosyltransferase
Equation: daidzein + UDP-alpha-D-glucose = daidzein 7-O-beta-D-glucoside + UDP
Left side:
- daidzein [daidzein(1−)]: CHEBI:77764; formula C15H9O4, charge -1; SMILES O=c1c(-c2ccc(O)cc2)coc2cc([O-])ccc12
- UDP-alpha-D-glucose [UDP-α-D-glucose(2−)]: CHEBI:58885; formula C15H22N2O17P2, charge -2; SMILES O=c1ccn([C@@H]2O[C@H](COP(=O)([O-])OP(=O)([O-])O[C@H]3O[C@H](CO)[C@@H](O)[C@H](O)[C@H]3O)[C@@H](O)[C@H]2O)c(=O)[nH]1
Right side:
- daidzein 7-O-beta-D-glucoside [daidzein 7-O-β-D-glucoside]: CHEBI:42202; formula C21H20O9, charge 0; SMILES O=c1c(-c2ccc(O)cc2)coc2cc(O[C@@H]3O[C@H](CO)[C@@H](O)[C@H](O)[C@H]3O)ccc12
- UDP [UDP(3−)]: CHEBI:58223; formula C9H11N2O12P2, charge -3; SMILES O=c1ccn([C@@H]2O[C@H](COP(=O)([O-])OP(=O)([O-])[O-])[C@@H](O)[C@H]2O)c(=O)[nH]1
Reaction SMILES (left to right): O=C1C(C2=CC=C(O)C=C2)=COC2=C1C=CC([O-])=C2.O=C1C=CN([C@@H]2O[C@H](COP(=O)([O-])OP(=O)([O-])O[C@H]3O[C@H](CO)[C@@H](O)[C@H](O)[C@H]3O)[C@@H](O)[C@H]2O)C(=O)N1>>O=C1C(C2=CC=C(O)C=C2)=COC2=C1C=CC(O[C@@H]1O[C@H](CO)[C@@H](O)[C@H](O)[C@H]1O)=C2.O=C1C=CN([C@@H]2O[C@H](COP(=O)([O-])OP(=O)([O-])[O-])[C@@H](O)[C@H]2O)C(=O)N1
Status: approved, chemically balanced.
Gene Ontology function: GO:0050004 isoflavone 7-O-glucosyltransferase activity
Cross-references: MetaCyc RXN-3584; KEGG R07720
Specific form of: a 7-hydroxyisoflavone + UDP-alpha-D-glucose = a 7-hydroxyisoflavone 7-O-beta-D-glucoside + UDP + H(+) (RHEA:56344)

Enzymes curated in Swiss-Prot (2 proteins, 2 organisms):
- Homo sapiens (Human): UGT3A2, UDP-glycosyltransferase 3A2 (Q3SY77; experimental; PMID:21088224)
- Mus musculus (Mouse): Ugt3a2, UDP-glycosyltransferase 3A2 (Q8JZZ0; by similarity)

Literature: PMID:6458246
